SNORD115-24 (Homo sapiens): relations recorded in Comparative Toxicogenomics Database

SNORD115-24 is affected by valproic acid [PMID 29154799].